SynGO synapse annotation of Pura
Organism: Rattus norvegicus
Type: Gene Ontology causal activity model
Rationale: PSDs were isolated from the forebrains of 30 days old untreated rats and analysed by mass spectrometry.. Experimental description: 30-days-old rats; subspecies not specified.

Annotated activities:
1. activity of Pura [cell fractionation, mass spectrometry: PMID 14532281]
   occurs in: postsynaptic density (part of forebrain) [PMID 14532281]

Gene products: Pura